Reaction: N-acetyl-alpha-D-galactosaminyl-diphospho-ditrans,octacis-undecaprenol (MNXM1094356) + UDP-N-acetyl-alpha-D-galactosamine (MNXM1100890) + GDP-alpha-D-mannose (MNXM1104188) + 2 GDP-L-fucose (MNXM1364175) = Cytoplasmic O antigen group O:16 repeat unit on undecaprenyl diphosphate carrier (MNXM1094360) + UDP (MNXM1102128) + 3 GDP (MNXM1103285)
Not balanced or not checked.

The same reaction in each source database:
- BiGG: 3 GDP C10H12N5O11P2 + UDP C9H11N2O12P2 + Cytoplasmic O antigen group O:16 repeat unit on undecaprenyl diphosphate carrier = 2 GDP-L-fucose + GDP-D-mannose + UDP-N-acetyl-D-galactosamine + N-acetyl-alpha-D-galactosaminyl-diphospho-ditrans,octacis-undecaprenol

Names: Lumped glycosyltransferase reactions: mannosyltransferase, fucosyltransferase, acetyl-galactosamine transferase

Source identifiers: BiGG GTLOA16
MetaNetX MNXR157927
